Schematic models of the core of MAPK/ERK pathway and human eIF3 complex
Perturbations in eIF3 subunit stoichiometry alter expression of ribosomal proteins and key components of the MAPK signaling pathways. Anna Herrmannová, et al. eLife. 2024 Nov 04;13(NA). PMC11534336, F1

(A) The MAPK/ERK pathway activation by growth factors and receptor tyrosine kinases (RTKs). RTKs signal through GRB2-Sos and Ras to activate Raf-MEK-ERK signaling cascade. Active ERK phosphorylates numerous substrates, both nuclear and cytoplasmic, to affect gene transcription, protein translation, cell growth, proliferation, and survival. Both RTKs and Ras also activate PI3K-AKT pathway that affect cell survival and growth. Conventional PAKs (PAK1-3) phosphorylate c-Raf and contribute to its activation. (B) eIF3 subunits forming the PCI/MPN octamer are indicated by the grey background. The rectangle marks the seven α-helices involved in formation of the 7-helix bundle. The Yeast-Like Core (YLC) comprising the eIF3 subunits a, b, g, and i is depicted, and so is the eIF3-associated factor eIF3j. Arrows indicate subunits targeted by siRNA and subjected to Ribo-Seq in this study; eIF3 subcomplexes generated in individual knock-downs are boxed (adapted from Figure 6 of Wagner et al., 2016). This figure was created with BioRender.com

Automatic matches of the figure's words to Homo sapiens gene names (unchecked): ELK1, CCND1, ELF3, GRB2, PAK1, PAK3, PAK2, TSC1, TSC2, RHEB, PDCD4, EEF2K
